Relations of Homo sapiens RARS2 in PathBank, through Pathway Commons
These relations were computed from reaction records, so a cited paper may support only one of the underlying steps.

RARS2 catalyses a step that precedes the step catalysed by ADSL; AK1; AMPD1; APRT; ASNS; DARS1; ENPP1; NARS1; PRPS1L1; SEPHS2.